A biochemical reaction

Equation
3-Methylbutanol + NAD+ <=> 3-Methylbutanal + NADH + H+

Compounds
* NAD+ (C00003, C21H28N7O14P2)
* NADH (C00004, C21H29N7O14P2)
* H+ (C00080, H)
* 3-Methylbutanol (C07328, C5H12O)
* 3-Methylbutanal (C07329, C5H10O)

Substrate-product pairs
* NAD+ / NADH (RC00001)
* 3-Methylbutanol / 3-Methylbutanal (RC00087)

Name of this reaction: 3-methylbutanol:NAD(P) oxidoreductase
KEGG reaction R05685

Enzymes
* 3-methylbutanal reductase (EC 1.1.1.265)

Comment
* see R05686 (NADPH)

Cross-references
* RHEA: 18532
